L-leucine biosynthesis in Stutzerimonas stutzeri (strain A1501) (Pseudomonas stutzeri)

Class: Amino-acid biosynthesis

Sub-pathway: L-leucine from 3-methyl-2-oxobutanoate
Step 1 of 4: 2-isopropylmalate synthase, gene leuA (PST_3016), UniProt A4VNV6, EC 2.3.3.13
  3-methyl-2-oxobutanoate + acetyl-CoA + H2O = (2S)-2-isopropylmalate + CoA + H(+) [RHEA:21524]
  Cofactors: Mg(2+)
  Location: Cytoplasm
  Evidence for the pathway: by sequence model
Step 2 of 4: 3-isopropylmalate dehydratase large subunit, gene leuC (PST_1772), UniProt A4VKE7, EC 4.2.1.33
  (2R,3S)-3-isopropylmalate = (2S)-2-isopropylmalate [RHEA:32287]
  Cofactors: [4Fe-4S] cluster
  Evidence for the pathway: by sequence model
Step 2 of 4: 3-isopropylmalate dehydratase small subunit, gene leuD (PST_1773), UniProt A4VKE8, EC 4.2.1.33
  (2R,3S)-3-isopropylmalate = (2S)-2-isopropylmalate [RHEA:32287]
  Function: Catalyzes the isomerization between 2-isopropylmalate and 3-isopropylmalate, via the formation of 2-isopropylmaleate.
  Evidence for the pathway: by sequence model
